Organism: Homo sapiens

Regulation collected from pathway and interaction resources:
- RXRB (Retinoic acid receptor RXR-beta) activates [this gene product] [HINT, HPRD, HuRI, IntAct, SIGNOR, SPIKE, SignaLink3, Wang; PMID 33961781, 15604093, 32296183, 1310351, 1310259, 10721822, 21071413, 23331499]
- RXRA (Retinoic acid receptor RXR-alpha) activates (majority of sources) or inhibits [this gene product] [HPRD, SIGNOR, SPIKE, SignaLink3, Wang; PMID 15604093, 9083083, 1310351, 15370702, 23331499]
- RARA (Retinoic acid receptor alpha) activates [this gene product] [HINT, SPIKE; PMID 25303530, 33961781, 1320193, 16081280]
- CCNH+CDK7+MNAT1 complex activates [this gene product] [SIGNOR, SPIKE; PMID 10748061, 11955452, 20725631]
- MAPK14 (Mitogen-activated protein kinase 14) activates [this gene product] [NCI-PID, Wang; PMID 10748061, 12032135, 12110588]
- CDK7 (Cyclin-dependent kinase 7) activates [this gene product] [PhosphoSite, SIGNOR, Wang, iPTMnet; PMID 28125680, 10748061]
- PRKACA (cAMP-dependent protein kinase catalytic subunit alpha) activates [this gene product] [NCI-PID, Wang; PMID 7476969, 9351827]
- THRA (Thyroid hormone receptor alpha) activates [this gene product] [SIGNOR, SignaLink3; PMID 15650024, 23331499]
- AKT1 (RAC-alpha serine/threonine-protein kinase) activates [this gene product] [PhosphoSite, SIGNOR, Wang; PMID 31740618]
- RARB (Retinoic acid receptor beta) activates [this gene product] [SPIKE; PMID 1320193]
- [this gene product] ([this gene product]) activates [this gene product] [SPIKE; PMID 1320193]
- Signalling regulators without a cited paper, each activates [this gene product]: CCNH, GTF2H1, GTF2H3, GTF2H4, MAPK1, MNAT1 [Wang]; MAPK3 [PhosphoSite, Wang, iPTMnet]
- Signalling regulators without a cited paper, each acts on [this gene product]: DMPK [PhosphoPoint]; GTF2F1 [PhosphoSite, iPTMnet]
- RARB (Retinoic acid receptor beta) represses transcription of [this gene product] [ExTRI, GEREDB, TFe, DoRothEA confidence A; PMID 11173543, 1649387, 1650576]
- CTNNB1 (Catenin beta-1) induces transcription of [this gene product] [TFactS; PMID 10495268]
- FOXP3 (Forkhead box protein P3) regulates transcription of [this gene product] [HTRIdb; PMID 20554955]
- JUN (Transcription factor Jun) represses transcription of [this gene product] [TRRUST, DoRothEA confidence D; PMID 9377582]
- RARA (Retinoic acid receptor alpha) induces transcription of [this gene product] [ExTRI, PAZAR, ReMap, RegNetwork, TFe, TRED, DoRothEA confidence A; PMID 1650576]
- Transcription factors without a cited paper, each regulates transcription of [this gene product]: [this gene product] [TFe, DoRothEA confidence A]
- hsa-miR-182-5p targets the mRNA of [this gene product] [miRTarBase, miRecords; PMID 19782699]
- hsa-miR-34c-5p targets the mRNA of [this gene product] [miRTarBase; PMID 23097316]
- Small molecules without a cited paper, each acts on [this gene product]: 444795, 449171 [CancerDrugsDB]
- Phosphorylation at Ser77 by CDK7 [PhosphoSite, SIGNOR; PMID 10748061]; CCNH [SIGNOR; PMID 10748061]; MNAT1 [SIGNOR; PMID 10748061]; GTF2F1 [PhosphoSite]
- Phosphorylation at Ser79 by CDK7 [PhosphoSite, SIGNOR; PMID 10748061]; CCNH [SIGNOR; PMID 10748061]; MNAT1 [SIGNOR; PMID 10748061]; GTF2F1 [PhosphoSite]; MAPK3 [PhosphoSite]
- Phosphorylation at Ser371 by AKT1 [PhosphoSite, SIGNOR; PMID 31740618]
- Binding partners, no direction known: EP300 [SPIKE, Wang; PMID 8779723]; ITGB1BP2 [HPRD, Lit-BM-17; PMID 15604093, 25036637]; NCOA1 [HINT, HPRD, Lit-BM-17, SPIKE; PMID 17363140, 12665583, 15604093, 8754792]; NCOA3 [HPRD, Wang; PMID 12665583, 15604093, 16456540]; NCOR1 [Lit-BM-17, SPIKE; PMID 10336495, 9531570]; NCOR2 [HPRD, Wang; PMID 12665583, 15604093]; NRIP1 [SPIKE, Wang; PMID 12403842]; RXRG [HPRD, HuRI, SPIKE, Wang; PMID 1310259, 15604093, 16189514]

Intercellular roles and location: intracellular, receptor
SIGNOR pathways: Retinoic acid Signaling
SignaLink pathways: Nuclear hormone receptor

Target: RARG
Identifier: P13631
Protein name: Retinoic acid receptor gamma